Organism: Bacteroides ovatus ATCC 8483
Source: RegPrecise 3
Regulator type: Transcription factor
Regulation mode: activator
Size: 11 genes in 3 operons
Method: comparative genomics reconstruction; positions are relative to the first gene's start codon

Regulated operons:
Operon rhiN-rgaE
  Site: CAAAAAATGCAC-(9)-TAAAAAATCCCA at -155 (score 8.9)
  rhiN (BACOVA_04900): Rhamnogalacturonyl hydrolase (EC 3.2.1.172)
  rgaE (BACOVA_04901): Rhamnogalacturonan acetylesterase (EC 3.1.1.86)
Operon susC_Rgu-1-susD_Rgu-1-BT4112-pemC-plyC1-plyC1-plyC1
  Site: CAAAAAATACGA-(9)-CAAATATTGCAC at -128 (score 9.5)
  susC_Rgu-1 (BACOVA_04911): TonB-dependent outer membrane transporter of rhamnogalacturonan oligosaccharides
  susD_Rgu-1 (BACOVA_04910): Outer membrane polysaccharide binding protein for rhamnogalacturonan oligomers
  BT4112 (BACOVA_04909): Predicted pectin lyase
  pemC (BACOVA_04908): Pectinesterase (EC 3.1.1.11)
  plyC1 (BACOVA_04907): Pectate lyase C
  plyC1 (BACOVA_04906): Pectate lyase C
  plyC1 (BACOVA_04905): Pectate lyase C
Operon pehX1-GH88
  Site: CAAAAAATACAC-(9)-CAATTAGTCCAC at -267 (score 9)
  pehX1 (BACOVA_05040): Polygalacturonase (EC 3.2.1.15 )
  GH88 (BACOVA_05039): Glycosyl hydrolase, family 88

Regulon: HTCS_Rgu-1 regulon
Biological process: Rhamnogalacturonides utilization
Effector: Rhamogalacturonate oligosaccharides; Galacturonate oligosaccharides
Regulator family: [Other]
Regulator locus tag: BACOVA_04904, BACOVA_04931
Regulog: HTCS_Rgu-1 - Bacteroidaceae
